D-glycero-D-manno-heptose 7-phosphate biosynthesis in Neisseria meningitidis serogroup C (strain 053442)

Class: Carbohydrate biosynthesis

Sub-pathway: D-glycero-alpha-D-manno-heptose 7-phosphate and D-glycero-beta-D-manno-heptose 7-phosphate from sedoheptulose 7-phosphate
Step 1 of 1: Phosphoheptose isomerase, gene gmhA (NMCC_2055), UniProt A9M479, EC 5.3.1.28
  2 D-sedoheptulose 7-phosphate = D-glycero-alpha-D-manno-heptose 7-phosphate + D-glycero-beta-D-manno-heptose 7-phosphate [RHEA:27489]
  Cofactors: Zn(2+)
  Location: Cytoplasm
  Evidence for the pathway: by sequence model
